Glycerol degradation via glycerol kinase pathway in Listeria monocytogenes serotype 4a (strain HCC23)

Class: Polyol metabolism

Sub-pathway: sn-glycerol 3-phosphate from glycerol
Step 1 of 1: Glycerol kinase, gene glpK (LMHCC_1031), UniProt B8DHL0, EC 2.7.1.30
  glycerol + ATP = sn-glycerol 3-phosphate + ADP + H(+) [RHEA:21644]
  Regulation: Activated by phosphorylation and inhibited by fructose 1,6-bisphosphate (FBP).
  Function: Key enzyme in the regulation of glycerol uptake and metabolism. Catalyzes the phosphorylation of glycerol to yield sn-glycerol 3-phosphate.
  Evidence for the pathway: by sequence model
